SNORD115-5 (Homo sapiens): relations recorded in Comparative Toxicogenomics Database

SNORD115-5 is affected by Arsenic [PMID 25304211]; aflatoxin B1 [PMID 27153756]; benzo[a]pyrene [PMID 27901495]; valproic acid [PMID 29154799].